# FabR regulon

Organism: Vibrio fischeri ES114
Source: RegPrecise 3
Regulator type: Transcription factor
Regulation mode: repressor
Size: 6 genes in 6 operons
Method: comparative genomics reconstruction; positions are relative to the first gene's start codon

Regulated operons:
- hyIII. Site: AGCTTACAACTGTACGCT at -66 (score 6.2). Genes: hyIII (VF_2548): COG1272: Predicted membrane protein hemolysin III homolog.
- COG2030. Site: AGCGAACAGGTGTAAGCT at -115 (score 6.1). Genes: COG2030 (VF_A0699): Putative acyl dehydratase, COG2030.
- fadL. Sites: AGCGTACACATATACCCT at -237 (score 4.8); GACCTACACCTGTACGCC at -205 (score 4.7). Genes: fadL (VF_1813): Long-chain fatty acid transport protein.
- fabA. Site: TGAGTACAAGTGTTAGCT at -53 (score 5.4). Genes: fabA (VF_1292): 3-hydroxydecanoyl-[acyl-carrier-protein] dehydratase (EC 4.2.1.60).
- lcfH. Site: AGCTTACACCTGTAAGCC at -33 (score 5.5). Genes: lcfH (VF_2264): putative long-chain-fatty-acid--CoA ligase (EC 6.2.1.3).
- OLE1. Site: AGCGCACAACTGTACGCT at -35 (score 5.9). Genes: OLE1 (VF_A0274): Fatty acid desaturase (EC 1.14.19.1).

Biological process: Fatty acid biosynthesis
Effector: Unsaturated acyl-ACP; Unsaturated acyl-CoA
Regulator family: TetR
Regulator locus tag: VF_2438
Regulog: FabR - Vibrionales
